Automatic matches of the figure's words to Homo sapiens gene names (unchecked): LBP, TLR4, TIRAP, CD14, MYD88, IRF3, NLRP3, IL1B

Caption: Innate immune pattern recognition of bacterial lipids on OMVs leads to inflammation and death. Lipid A and cardiolipin (CL) are constituents of OMVs that engage pattern recognition receptors on membranes and in the cytosol of host cells. The LPS molecules carried by OMVs interact with a variety of proteins and systems. Lipid A components of these LPS molecules activate proinflammatory cytokine production and trigger an inflammatory cell death known as pyroptosis. Once released, OMVs (Step 1) can enter host cells through endocytosis (Step 2). In the bloodstream, OMVs interact with the circulating plasma protein, LPS-binding protein, or LBP (Step 3), which extracts a single LPS molecule from the micelle. LBP binds to soluble CD14 (sCD14) and membrane-anchored CD14 molecules. Interactions with LBP, CD14, and LPS result in the remodeling and presentation of the lipid A disaccharolipid component of LPS to MD-2 (Step 4). MD-2 interacts with lipid A by a sandwich-like mechanism, which influences TLR4 receptor dimerization and activation. CL can also interact with the TLR4/MD-2 complex on the surface (Step 5) and can act as an agonist or antagonist. Dimerization of TLR4/MD-2 (Step 6) recruits different adaptor proteins that will activate transcription factors such as nuclear factor κβ (NFκβ) and interferon regulatory factor 3 (IRF3) (Step 7), which will ultimately result in production of proinflammatory cytokines (inactive pro-IL-1β and pro-IL-18) and type I interferon (IFN-β) (Step 8). Type-I IFN also induces the expression of caspase-11 (Step 9). The production of type I IFN after TLR4 activation enhances the expression of cytoplasmic proteins, such as Interferon-related GTPase-10 (IRGB10) and guanylate-binding proteins (GBPs), which bind pathogen vacuoles and LPS molecules on cytosolic bacteria and OMVs (Step 10), and might facilitate endosome lysis or release of LPS molecules, and ultimately lipid A endotoxins, for detection by caspases-4/5/11. NOD receptors bind peptidoglycan fragments on OMVs and activate late inflammatory responses to pathogens (Step 11). Binding of the lipid A disaccharolipid by caspases-4/5/11 promotes autoprocessing and activation (Step 12). Activated caspase-4/5/11 cleaves gasdermin D, which causes gasdermin D to oligomerize and form large pores in the plasma membrane that alter ion homeostasis and cause cell lysis (Step 13). The NLRP3 noncanonical inflammasome is activated by an unknown signal that is downstream caspase-4/5/11 activation by lipid A molecules (Step 14). Signals received by NLRP3 activate autoprocessing of caspase-1 and activation of the canonical inflammasome. Active caspase-1 cleaves IL-1β and IL-18, as well as gasdermin D, which result in robust proinflammatory cell death, or pyroptosis (Step 15). The dual activation pathway combines the canonical and noncanonical inflammasomes and is specific to innate immune cells, which we have attempted to depict here.
Paper: Outer Membrane Lipid Secretion and the Innate Immune Response to Gram-Negative Bacteria. Nicole P. Giordano, et al. Infect Immun. 2020 Jul;88(7):e00920-19. PMC7309610, F2
Pathway figure: Innate immune pattern recognition of bacterial lipids on OMVs leads to inflammation and death
